Organism: Homo sapiens
Source: DIANA-TarBase

Experimentally supported targets (26):
ACCS, AP3D1, ARHGDIA, BCL2A1, BNC1, BRPF3, CALR, FRS2, KIF1B, LAMC1, LIF, LTBP1, MECP2, NOTCH2, PABPC3, SMAGP, SRRM2, TNPO2, TSC22D2, UTP3, VMA21, WDR74, WNK1, YWHAG, ZCCHC24,
ZMIZ1

microRNA: hsa-miR-184
